2,2',4,6-tetrachlorobiphenyl
Rattus norvegicus, Comparative Toxicogenomics Database, MeSH C447028

Interactions in context:
- MAPK14 protein promotes the reaction [2,2',4,6-tetrachlorobiphenyl results in increased secretion of Arachidonic Acid] (PMID 16120751)
- PLA2G4A protein promotes the reaction [2,2',4,6-tetrachlorobiphenyl results in increased secretion of Arachidonic Acid] (PMID 16120751)
- PLA2G6 protein promotes the reaction [2,2',4,6-tetrachlorobiphenyl results in increased secretion of Arachidonic Acid] (PMID 16120751)
